UDP-alpha-D-glucose:cyanidin-3-O-beta-D-glucoside 5-O-glucosyltransferase
KEGG reaction R06546

Equation:
Cyanidin 3-O-glucoside + UDP-glucose <=> Cyanidin 3,5-O-diglucoside + UDP

Compounds:
UDP (C00015, C9H14N2O12P2)
UDP-glucose (C00029, C15H24N2O17P2)
Cyanidin 3-O-glucoside (C08604, C21H21O11)
Cyanidin 3,5-O-diglucoside (C08639, C27H31O16)

Substrate-product pairs:
UDP / UDP-glucose (RC00005)
Cyanidin 3-O-glucoside / Cyanidin 3,5-O-diglucoside (RC00171)

Pathways:
Anthocyanin biosynthesis (map00942)

Enzymes:
anthocyanidin 3-O-glucoside 5-O-glucosyltransferase (EC 2.4.1.298)

Orthologs:
anthocyanidin 3-O-glucoside 5-O-glucosyltransferase (UGT75C1, K12338): Arabidopsis AT4G14090
